lactose degradation III

Organism: Escherichia coli K-12 MG1655
Source: EcoCyc 27.1

Reactions in order:
1. lactose + H2O => β-D-galactose + D-glucopyranose (EC 3.2.1.108; BETAGALACTOSID-RXN)
   enzyme: lactose galactohydrolase, encoded by lacZ (b0344); cofactors: Mg2+; inhibited by phenyl-1-thio-β-D-galactopyranoside (competitive), 2-aminogalactopyranose (competitive), 2-deoxy-2-fluoro-β-D-galactopyranosyl fluoride, 1,5-dideoxy-1,5-imino-D-galactitol, 2-phenylethyl β-D-thiogalactopyranoside, (1/2,5,6)-2-(3-azibutylthio)-5,6-epoxy-3-cyclohexen-1-ol, 5-amino-5-deoxy-D-galactopyranoside, isopropyl β-D-galactopyranoside, 1-propanol, cysteamine, ethanolamine, β-D-galactose (competitive), β-D-galactopyranosyl trimethylammonium bromide (competitive), o-nitrophenol β-thiogalactoside (competitive), D-galactal (competitive), D-galactosylamine, a chelator, 1-ethyl-3-(3-dimethylaminopropyl)-carbodiimide, 2-mercaptoethanol, an alkylmercury, ethylenediamine, conduritol C cis-epoxide (competitive), a heavy metal ion; evidence: experimental, PMID 14784466, 14304855

Genes (1): lacZ

Identifier: BGALACT-PWY
Synonyms: lactose degradation 3
Pathway class: Lactose Degradation
Linked pathways: D-galactopyranose -> galactose degradation I (Leloir pathway); lactose -> lactose:H+ symporter LacY
Evidence: experimental
References: PMID 6767683, 6426769, 10438463, 10209755, 13718526, 12893935, 11937062

Summary:
In E. coli the disaccharide lactose is degraded by hydrolysis of the β-1,4 glycosidic bond by β-galactosidase, producing β-D-glucose and β-D-galactose. The enzyme can also catalyze conversion of lactose to allolactose (β-D-galactopyranosyl-(1-6)-D-glucopyranose) by transglycosylation, and can hydrolyze allolactose (in [PMID 6767683]). Allolactose is the physiological inducer of this pathway. 

Further metabolism of glucose and galactose inside the cell is thought to proceed by their initial transport out of the cell, followed by reentry. It has been shown that when lactose is added to a growing culture of E. coli, galactose, glucose and allolactose reach high levels inside the cells and are rapidly effluxed into the medium [PMID 6767683]. It has also been shown that an E. coli mutant defective in the uptake of glucose and galactose grew poorly with lactose as a sole carbon source. Additional transport rate and radiotracer studies supported the efflux mechanism [PMID 6426769]. No E. coli genes specifically involved in sugar efflux during lactose metabolism have been conclusively identified. However, SetA and SetB, members of the SET (sugar efflux transporter) family may have a role [PMID 10438463, 10209755].

It has been suggested that as glucose reenters the cell it could be phosphorylated to glucose-1-phosphate by the phosphoenolpyruvate-phosphotransferase system (in [PMID 6767683]). Glucose-1-phosphate could then be converted to glucose-6-phosphate by phosphoglucomutase and enter glycolysis. Galactose could reenter the cell by facilitated diffusion (in [PMID 6767683]), or active transport systems galP, or mgl (Lin in ). Galactose can also be converted to glucose-1-phosphate (Fraenkel in ). (See EcoCyc pathways: glucose and glucose-1-phosphate degradation; galactose degradation I; and superpathway of glycolysis and Entner-Doudoroff). 

The E. coli lacZ gene coding for β-galactosidase is the first of three structural genes of the historically significant lac operon. The study of this operon provided the primary basis for the original operon concept [PMID 13718526]. Lactose and other galactosides are transported into the cell by lactose permease, the product of the second structural gene of the operon [PMID 12893935]. The third structural gene codes for galactoside acetyltransferase (thiogalactoside transacetylase). The proposed function of this enzyme is acetylation of potentially toxic pyranosides that are exported from the cell, thereby preventing their reentry [PMID 11937062]. A review of biochemical studies of the three lac enzymes by Zabin and Fowler can be found in.
